# RB1CC1
Organism: Homo sapiens

Complexes listed under this subunit:
RB1CC1, CCPG1 [PDB; PDB:7d0e]
RB1CC1 x2, OPTN x2 [PDB; PDB:7czm]
TAX1BP1 x4, RB1CC1 x4 [PDB; PDB:8w6b]
CALCOCO2 x2, RB1CC1 x2 [PDB; PDB:7eaa]
RB1CC1 x6 [PDB; PDB:7czg, PDB:6gma, PDB:7ea2]
TNIP1 x4, RB1CC1 x4 [PDB; PDB:8yfm, PDB:9d34, PDB:8yfk, PDB:8yfl, PDB:8yfn]